Organism: Homo sapiens
General function: Involved in receptor activity

Associated metabolites:
Bradykinin

References:
PMID 8655154

Protein: B2 bradykinin receptor basal promoter, allele BP-58-C (UniProt Q13832, HMDBP10816)